Curated chemical-gene interactions, Comparative Toxicogenomics Database
Organism: organism not stated

Interactions in context:
- [CYP2E1 protein results in increased metabolism of 4-vinylcyclohexene] which results in increased chemical synthesis of the compound (PMID 22061827)

Compound: 4-vinyl-1-cyclohexene dioxide (MeSH C012606)
